Pathway figure: Molecular mechanism underlying knee arthrofibrosis
Paper: CCN2 mediates fibroblast-macrophage interaction in knee arthrofibrosis based on single-cell RNA-seq analysis. Ziyun Li, et al. Bone Res. 2025;13(NA). PMC11850813, F7
Automatic matches of the figure's words to Homo sapiens gene names (unchecked): CCN2, EGFR, DPP4, TNC

Caption: Schematic representation of the molecular mechanism underlying knee arthrofibrosis. Human synovial tissues from patients with knee arthrofibrosis (AF) and negative controls (NC) were obtained. First, with the FCM and single-cell transcriptomic analysis, we identified fibroblasts, macrophages, FLS, endothelial cells, VSMC, and T cells as main components of synovial tissues. The fibroblast-macrophage interactions were investigated, and CCN2 in the TGF-β pathway was identified as a potential biomarker for knee AF. Second, in vitro experimentations revealed that autocrine of CCN2 is essential in the pro-fibrotic functions (activation, proliferation, and migration) of fibroblasts through TGFBR/SMAD pathway. Then, we verified CCN2 expression in clinical patients and discovered that TGF-β induced CCN2 is positively related to AF. Schematic molecular mechanism underlying the knee arthrofibrosis is shown at the bottom. Macrophages initiate the fibrotic casade by activating multiple pro-fibrotic pathways, including TGF-β signaling pathways and others (the ncWnt, tenascin, and FGF signaling pathways). The fibroblasts, as receivers, affect macrophages via the CXCL signaling pathway. Additionally, autocrine of CCN2 by fibroblasts promoted fibrosis through TGFBR/SMAD pathway, thus leading to the knee arthrofibrosis
